Category: Kidney proximal tubule cells
Organism: Homo sapiens
Source: UniProt tissue, tissue

Members (2):
1. CUBN, VIL1